Pathway: chorismate biosynthesis
Organism: Acinetobacter baumannii (strain ATCC 17978 / DSM 105126 / CIP 53.77 / LMG 1025 / NCDC KC755 / 5377)

Class: Metabolic intermediate biosynthesis

Sub-pathway: chorismate from D-erythrose 4-phosphate and phosphoenolpyruvate
Step 2 of 7: 3-dehydroquinate synthase, gene aroB (A1S_3187), UniProt A3M9I8, EC 4.2.3.4
  7-phospho-2-dehydro-3-deoxy-D-arabino-heptonate = 3-dehydroquinate + phosphate [RHEA:21968]
  Cofactors: Co(2+), Zn(2+), NAD(+)
  Location: Cytoplasm
  Function: Catalyzes the conversion of 3-deoxy-D-arabino-heptulosonate 7-phosphate (DAHP) to dehydroquinate (DHQ).
  Evidence for the pathway: by sequence model
Step 3 of 7: 3-dehydroquinate dehydratase, gene aroQ (A1S_2009), UniProt A3M692, EC 4.2.1.10
  3-dehydroquinate = 3-dehydroshikimate + H2O [RHEA:21096]
  Evidence for the pathway: by sequence model
Step 4 of 7: Shikimate dehydrogenase (NADP(+)), gene aroE (A1S_3109), UniProt A3M9B2, EC 1.1.1.25
  shikimate + NADP(+) = 3-dehydroshikimate + NADPH + H(+) [RHEA:17737]
  Function: Involved in the biosynthesis of the chorismate, which leads to the biosynthesis of aromatic amino acids. Catalyzes the reversible NADPH linked reduction of 3-dehydroshikimate (DHSA) to yield shikimate (SA).
  Evidence for the pathway: by sequence model
Step 7 of 7: Chorismate synthase, gene aroC (A1S_1694), UniProt A3M5C7, EC 4.2.3.5
  5-O-(1-carboxyvinyl)-3-phosphoshikimate = chorismate + phosphate [RHEA:21020]
  Cofactors: FMNH2
  Function: Catalyzes the anti-1,4-elimination of the C-3 phosphate and the C-6 proR hydrogen from 5-enolpyruvylshikimate-3-phosphate (EPSP) to yield chorismate, which is the branch point compound that serves as the starting substrate for the three terminal pathways of aromatic amino acid biosynthesis. This reaction introduces a second double bond into the aromatic ring system.
  Evidence for the pathway: by sequence model
